Data on one enzyme class from the literature (BRENDA)

Kumar, P.; Kesari, P.; Kokane, S.; Ghosh, D.K.; Kumar, P.; Sharma, A.K. Crystal structures of a putative periplasmic cystine-binding protein from Candidatus Liberibacter asiaticus insights into an adapted mechanism of ligand binding (2019), FEBS J., 286, 3450-3472 .
Organisms: Candidatus Liberibacter asiaticus, Candidatus Liberibacter asiaticus psy62
Natural substrates and products: ATP + H2O + D-cystine-[cystine-binding protein](side 1) -> ADP + phosphate + D-cystine(side 2) + [cystine-binding protein](side 1) [Candidatus Liberibacter asiaticus, Candidatus Liberibacter asiaticus psy62]; ATP + H2O + L-cystine-[cystine-binding protein](side 1) -> ADP + phosphate + L-cystine(side 2) + [cystine-binding protein](side 1) [Candidatus Liberibacter asiaticus, Candidatus Liberibacter asiaticus psy62]
Crystal structure: enzyme complex with L-cystine, L-cysteine, L-arginine and citrate, sitting drop vapor diffusion method, using 0.1 M sodium acetate trihydrate buffer, pH 5.6 containing 2.0 M ammonium sulfate [Candidatus Liberibacter asiaticus]
Cloning: expressed in Escherichia coli Rosetta (DE3) cells [Candidatus Liberibacter asiaticus]
Purification: His-Select nickel affinity column chromatography and Superdex S200 gel filtration [Candidatus Liberibacter asiaticus]

Kim, J.; Senadheera, D.; Levesque, C.; Cvitkovitch, D. TcyR regulates L-cystine uptake via the TcyABC transporter in Streptococcus mutans (2012), FEMS Microbiol. Lett., 328, 114-121 .
Organisms: Streptococcus mutans, Streptococcus mutans UA159
Natural substrates and products: ATP + H2O + L-cystine-[cystine-binding protein](side 1) -> ADP + phosphate + L-cystine(side 2) + [cystine-binding protein](side 1) [Streptococcus mutans, Streptococcus mutans UA159]
Inhibitors (-): DL-cystathionine (strongly inhibited by DL-cystathionine) [Streptococcus mutans]; L-cysteine (moderately inhibited by L-cysteine) [Streptococcus mutans]; L-djenkolic acid (strongly inhibited by L-djenkolic acid) [Streptococcus mutans]; not inhibited by FeSO4, L-arginine, L-glutamine, L-glutamate, L-leucine, and L-methionine [Streptococcus mutans]; S-methyl-L-cysteine (moderately inhibited by S-methyl-L-cysteine) [Streptococcus mutans]
Expression: down-regulated (the transcriptional regulator TcyR negatively regulates the expression of the enzyme) [Streptococcus mutans]; up-regulated (enzyme expression is upregulated under cystine starvation and by the transcriptional activator CysR) [Streptococcus mutans]

Burguiere, P.; Auger, S.; Hullo, M.; Danchin, A.; Martin-Verstraete, I. Three different systems participate in L-cystine uptake in Bacillus subtilis (2004), J. Bacteriol., 186, 4875-4884 .
Organisms: Bacillus subtilis, Bacillus subtilis 168
Natural substrates and products: ATP + H2O + L-cystine-[cystine-binding protein](side 1) -> ADP + phosphate + L-cystine(side 2) + [cystine-binding protein](side 1) [Bacillus subtilis, Bacillus subtilis 168]
Substrates and products: ATP + H2O + selenocystine-[cystine-binding protein](side 1) -> ADP + phosphate + selenocystine(side 2) + [cystine-binding protein](side 1) [Bacillus subtilis, Bacillus subtilis 168]
Inhibitors (-): DL-cystathionine (enzyme YtmJKLMN shows 80% inhibition at 0.05 mM) [Bacillus subtilis]; DL-diaminopimelic acid (enzyme YtmJKLMN shows 39% inhibition at 0.05 mM) [Bacillus subtilis]; DL-homocysteine (enzyme YtmJKLMN shows 24% inhibition at 0.05 mM) [Bacillus subtilis]; DL-lanthionine (enzyme YtmJKLMN shows 32% inhibition at 0.05 mM) [Bacillus subtilis]; L-arginine (enzyme YtmJKLMN shows 28% inhibition at 0.05 mM) [Bacillus subtilis]; L-cysteine (enzyme YtmJKLMN shows less than 10% inhibition at 0.05 mM) [Bacillus subtilis]; L-djenkolic acid (enzyme YtmJKLMN shows 89% inhibition at 0.05 mM) [Bacillus subtilis]; L-glutamine (enzyme YtmJKLMN shows 32% inhibition at 0.05 mM) [Bacillus subtilis]; L-histidine (enzyme YtmJKLMN shows 45% inhibition at 0.05 mM) [Bacillus subtilis]; L-methionine (enzyme YtmJKLMN shows 40% inhibition at 0.05 mM) [Bacillus subtilis]; oxidized glutathione (enzyme YtmJKLMN shows less than 10% inhibition at 0.05 mM) [Bacillus subtilis]; S-methyl-L-cysteine (enzyme YtmJKLMN shows 73% inhibition at 0.05 mM) [Bacillus subtilis]

Burguiere, P.; Fert, J.; Guillouard, I.; Auger, S.; Danchin, A.; Martin-Verstraete, I. Regulation of the Bacillus subtilis ytmI operon, involved in sulfur metabolism (2005), J. Bacteriol., 187, 6019-6030 .
Organisms: Bacillus subtilis, Bacillus subtilis 168
Activators (+): YtlI (the YtlI regulator activates the transcription of the ytmI operon encoding an L-cystine ABC transporter, a riboflavin kinase, and proteins of unknown function) [Bacillus subtilis]
Expression: down-regulated (enzyme expression is reduced with sulfate) [Bacillus subtilis]; up-regulated (enzyme expression is increased with L-methionine) [Bacillus subtilis]

Chonoles Imlay, K.R.; Korshunov, S.; Imlay, J.A. Physiological roles and adverse effects of the two cystine importers of Escherichia coli (2015), J. Bacteriol., 197, 3629-3644 .
Organisms: Escherichia coli
Natural substrates and products: ATP + H2O + D-cystine-[cystine-binding protein](side 1) -> ADP + phosphate + D-cystine(side 2) + [cystine-binding protein](side 1); ATP + H2O + L-cystine-[cystine-binding protein](side 1) -> ADP + phosphate + L-cystine(side 2) + [cystine-binding protein](side 1)
Substrates and products: ATP + H2O + diaminopimelate-[diaminopimelate-binding protein](side 1) -> ADP + phosphate + diaminopimelate(side 2) + [diaminopimelate-binding protein](side 1)
Inhibitors (-): selenocystine (competitively blocks cystine import by enzyme form YdjN)
Function: metabolism (enzyme form FliY-YecSC is essential for import of trace cystine, whereas enzyme form YdjN is the predominant importer when cystine is more abundant. YdjN is responsible for the rapid cystine import and H2O2 sensitivity of Escherichia coli that has been pre-grown in sulfate medium, but the rapid transport and H2O2 sensitivity are absent if cells have been pre-grown in cystine medium)
Expression: up-regulated (the enzyme is strongly induced by the regulon CysB response to sulfur scarcity)
Source tissue: culture condition:D-cystine-grown cell; culture condition:L-cystine-grown cell; culture condition:sulfate-grown cell

Berger, E.; Heppel, L. A binding protein involved in the transport of cystine and diaminopimelic acid in Escherichia coli (1972), J. Biol. Chem., 247, 7684-7694 .
Organisms: Escherichia coli, Escherichia coli ATCC 9637
Substrates and products: ATP + H2O + L-cystine-[cystine-binding protein II][side 1] -> ADP + phosphate + L-cystine[side 2] + [cystine-binding protein II][side 1] [Escherichia coli, Escherichia coli ATCC 9637]; ATP + H2O + L-cystine-[cystine-binding protein I][side 1] -> ADP + phosphate + L-cystine[side 2] + [cystine-binding protein I][side 1] [Escherichia coli, Escherichia coli ATCC 9637]
KM: 0.00002 mM for L-cystine-[cystine-binding protein I][side 1] (at pH and °C) [Escherichia coli]

Bulut, H.; Moniot, S.; Licht, A.; Scheffel, F.; Gathmann, S.; Saenger, W.; Schneider, E. Crystal structures of two solute receptors for L-cystine and L-cysteine, respectively, of the human pathogen Neisseria gonorrhoeae (2012), J. Mol. Biol., 415, 560-572 .
Organisms: Neisseria gonorrhoeae, Neisseria gonorrhoeae FA 1090
Natural substrates and products: ATP + H2O + L-cystine-[cystine-binding protein](side 1) -> ADP + phosphate + L-cystine(side 2) + [cystine-binding protein](side 1) [Neisseria gonorrhoeae, Neisseria gonorrhoeae FA 1090]
Substrates and products: ATP + H2O + L-cystine-[cystine-binding protein Ngo0372](side 1) -> ADP + phosphate + L-cystine(side 2) + [cystine-binding protein Ngo0372](side 1) [Neisseria gonorrhoeae, Neisseria gonorrhoeae FA 1090]; ATP + H2O + selenocystine-[cystine-binding protein Ngo0372](side 1) -> ADP + phosphate + selenocystine(side 2) + [cystine-binding protein Ngo0372](side 1) [Neisseria gonorrhoeae, Neisseria gonorrhoeae FA 1090]; methyl-L-cysteine and L-cysteine are no substrates [Neisseria gonorrhoeae, Neisseria gonorrhoeae FA 1090]

Vergauwen, B.; Verstraete, K.; Senadheera, D.B.; Dansercoer, A.; Cvitkovitch, D.G.; Guedon, E.; Savvides, S.N. Molecular and structural basis of glutathione import in Gram-positive bacteria via GshT and the cystine ABC importer TcyBC of Streptococcus mutans (2013), Mol. Microbiol., 89, 288-303 .
Organisms: Streptococcus mutans, Streptococcus mutans UA159
Natural substrates and products: ATP + H2O + L-cystine-[cystine-binding protein TcyA](side 1) -> ADP + phosphate + L-cystine(side 2) + [cystine-binding protein TcyA](side 1) [Streptococcus mutans, Streptococcus mutans UA159]
Function: physiological function (the enzyme is required for growth of Streptococcus mutans on glutathione as the sole source of sulfur) [Streptococcus mutans]
Localisation: membrane [Streptococcus mutans]

Ohtsu, I.; Kawano, Y.; Suzuki, M.; Morigasaki, S.; Saiki, K.; Yamazaki, S.; Nonaka, G.; Takagi, H. Uptake of L-cystine via an ABC transporter contributes defense of oxidative stress in the L-cystine export-dependent manner in Escherichia coli (2015), PLoS ONE, 10, e0120619 .
Organisms: Escherichia coli
Natural substrates and products: ATP + H2O + L-cystine-[cystine-binding protein][side 1] -> ADP + phosphate + L-cystine[side 2] + [cystine-binding protein][side 1]
KM: 0.0000496 mM for L-cystine-[cystine-binding protein][side 1] (at pH 6.5 and 37°C)
Function: metabolism (the enzyme imports L-cystine from the periplasm to the cytoplasm); physiological function (the enzyme contributes to hydrogen peroxide tolerance. The L-cystine/L-cystine shuttle system plays a role of detoxification of hydrogen peroxide before lipid peroxidation occurs, and then specifically prevents damage to membrane lipids)
Expression: up-regulated (enzyme expression is induced by H2O2)
Localisation: membrane

Enzyme: EC 7.4.2.12: ABC-type cystine transporter.
Kumar 2019, Protein: CLIBASIA_05070 (C6XGT2) [Candidatus Liberibacter asiaticus, Candidatus Liberibacter asiaticus psy62]
Kumar 2019, Names used: L-cystine ABC transporter [Candidatus Liberibacter asiaticus]; TcyA [Candidatus Liberibacter asiaticus]
Kim 2012, Names used: cystine ABC transporter [Streptococcus mutans]; TcyABC transporter [Streptococcus mutans]; TcyB [Streptococcus mutans]
Burguiere 2004, Names used: tcyABC [Bacillus subtilis]; tcyJKLMN [Bacillus subtilis]; YckKJI [Bacillus subtilis]; YtmJKLMN [Bacillus subtilis]
Burguiere 2005, Names used: L-cystine ABC transporter [Bacillus subtilis]; ytmI (operon name) [Bacillus subtilis]
Chonoles Imlay 2015, Names used: cystine importer; FliY-YecSC; tcyJLN; tcyP; YdjN
Berger 1972, Names used: cystine specific transport system [Escherichia coli]
Bulut 2012, Names used: L-cystine ABC transporter [Neisseria gonorrhoeae]
Vergauwen 2013, Names used: cystine ABC importer [Streptococcus mutans]; cystine-specific ABC transporter [Streptococcus mutans]; tcyABC [Streptococcus mutans]; TcyB (transmembrane permease component) [Streptococcus mutans]; TcyC (ATPase component) [Streptococcus mutans]
Ohtsu 2015, Names used: FliY-YecSC; L-cystine transporter